2-Chloroethanal (cpd04134) in ModelSEED biochemistry

formula C2H3ClO, charge 0, mass 78.0; SMILES O=CCCl; InChIKey QSKPIOLLBIHNAC-UHFFFAOYSA-N

Synonyms: 2-Chloro-1-ethanal; 2-chloroacetaldehyde; Chloroacetaldehyde; Chloroaldehyde; Monochloroacetaldehyde; chloroacetaldehyde; chloroaldehyde; chloroethanal

KEGG C06754; MetaCyc CHLOROACETALDEHYDE; ChEBI 27871

Formed in:
- Pyrroloquinoline-quinone + 2-Chloroethanol <=> PQQH2 + 2-Chloroethanal (rxn03597, EC 1.1.2.8)
- Cyclophosphamide anhydrous => 2-Chloroethanal + 3-Dechloroethylifosfamide (rxn11804, EC 1.14.14.1)
- Ifosfamide => 2-Chloroethanal + 3-Dechloroethylifosfamide (rxn11814, EC 1.14.14.1)
- Ifosfamide => 2-Chloroethanal + 2-Dechloroethylifosfamide (rxn11815, EC 1.14.14.1)
- 2-Chloroethanol + 2 Cytochrome cL <=> 2-Chloroethanal + 2 Reduced cytochrome cL (rxn15990, EC 1.1.2.7)
- 2-Chloroethanol + Acceptor <=> 2-Chloroethanal + Donor-H2 (rxn20211, EC 1.1.99.-)
- Cyclophosphamide anhydrous <=> 2-Chloroethanal + 3-Dechloroethylifosfamide (rxn34324)
- 2 Cytochrome c3+ + 2-Chloroethanol <=> 2 Cytochrome c2+ + 2-Chloroethanal (rxn39494)
- 2-Chloroethanol + 2 Cytochromes-CL-Ox <=> 2 H+ + 2-Chloroethanal + 2 Cytochromes-CL-Red (rxn45955)
- 2-Chloroethanol + 2 Fe(III)-[cytochrome c] <=> 2 H+ + 2-Chloroethanal + 2 Fe(II)-[cytochrome c] (rxn53995)
Consumed in:
- H2O + NAD + 2-Chloroethanal => NADH + 2 H+ + Chloroacetic acid (rxn03598, EC 1.2.1.-, 1.2.1.3)
- H2O + NADP + 2-Chloroethanal => NADPH + 2 H+ + Chloroacetic acid (rxn55222)